Drug group: Lenampicillin
KEGG drug group DG01432

Class:
  Antibacterial
  DG01710  beta-Lactam antibiotic
  DG01713  Penicillin skeleton group
  DG01480  Penicillin

Members:
  D08110  Lenampicillin (INN)
  D01696  Lenampicillin hydrochloride (JP18)
